Gene cluster studied by experiment.
Organism: uncultured bacterium
Genome: LR131274.1, 620-32300
Loci: VDS02385.1-VDS02409.1
Evidence: fosmid library screen, lectin binding assay
PMID: 31275257

Genes in order:

Methyltransferase, 621-2141 (-)
VDS02386.1, 2441-4516 (-)
VDS02387.1, 4518-5180 (-)
VDS02388.1, 5208-7217 (-): CAZyme, GH20
VDS02389.1, 7226-8704 (-): CAZyme, GH29
VDS02390.1, 8801-10357 (-): transporter, TC 8.A.46.1.4
VDS02391.1, 10371-13736 (-): transporter, TC 1.B.14.6.1
VDS02392.1, 14079-15671 (-): CAZyme, GH33
VDS02393.1, 15717-16163 (-)
VDS02394.1, 16183-17421 (-)
VDS02395.1, 17460-18644 (-)
VDS02396.1, 18655-19572 (-)
VDS02397.1, 19664-20746 (-)
VDS02398.1, 21046-22254 (+): transcription factor, MarR,DBD-SUPERFAMILY + 0043935
VDS02399.1, 22317-22526 (-): transcription factor, HTH_3,DBD-SUPERFAMILY + 0043143
VDS02400.1, 22533-22787 (-)
VDS02401.1, 22790-23128 (-)
VDS02408.1, 30634-30795 (-)
VDS02402.1, 23254-23901 (-)
VDS02403.1, 23918-24532 (-)
VDS02404.1, 24519-25388 (-)
VDS02405.1, 25414-25734 (-)
VDS02406.1, 26245-29685 (+): CAZyme, CBM67 + GH78
VDS02407.1, 29766-30659 (-): transcription factor, HTH_AraC,HTH_AraC,DBD-SUPERFAMILY + 0036286,DBD-SUPERFAMILY + 0035607
Rhamnulokinase, 30822-32300 (+)

Together, these records describe host glycan degradation locus of uncultured bacterium (PUL0102).